Gene set: JUENGER_KAS-1/TSU-1_ACCESSION-SPECIFIC-DROUGHT_DIFF
Species: Arabidopsis thaliana
Database: PlantGSEA
Description: Diff-Excel file containing genes identified as differentially expressed at a FDR of 5% either constitutively between Kas-1 and Tsu-1 exhibiting accession specific responses to the drought treatment (Table S3 PubmedID:20302603)

Recent studies have documented remarkable genetic variation among Arabidopsis thaliana accessions collected from diverse habitats. Of particular interest are accessions with putatively locally adapted phenotypes - that is, accessions with attributes that are likely adaptive at their sites of origin. These genotypes may provide insight into the genetic basis of adaptive evolution as well as allow the discovery of genes of ecological importance. We studied the physiology, genome content and gene expression of two physiologically extreme accessions (Tsu-1 from Tsushima, Japan and Kas-1 from Kashmir, India). Our study was conducted under two levels of soil moisture and accompanied by physiological measurements to characterize early responses to soil drying. Genomic hybridizations identified 42,503 single feature polymorphisms (SFP) between accessions, providing an initial screen for genetic differences. Transcript profiling identified a large number (5996) of genes exhibiting constitutive differences in expression including genes involved in many biological pathways. Mild soil drying resulted in only subtle physiological responses but resulted in gene expression changes in hundreds of transcripts, including 352 genes exhibiting differential responses between accessions. Our results highlight the value of genomic studies of natural accessions as well as identify a number of candidate genes underlying physiological differences between Tsu-1 and Kas-1
Authors: Liming Lai and Xijin Ge
Collection: Literature

Genes (187):
AT1G72790, LBD5, AT3G53730, AT3G55790, EMS1, AT1G80850, AT4G00670, HTA7, NPH3, AT1G51610, AT5G48540, KCS12, GAUT10, AT4G19530, CDKD1;1, APS3, AT3G20870, AT5G27950, Cpn60beta3, WAKL10, AT4G22750, AT1G66890, AT4G25710, XTH15, SD2-5,
GRF1, AT5G64640, AT3G47590, CKX4, MPB2C, AT5G43710, IDD2, MAKR6, GA2OX2, AT5G53810, AT3G11620, UPM1, AT1G26650, AT5G20700, AT1G68400, AT2G41820, PFK7, AT1G55440, SHI, ZAT11, AT3G53810, UBP23, AT2G39170, ST2A, AT2G37750,
AT2G15760, AT5G61290, TMAC2, PYL5, GGH2, AT5G65260, AT5G41870, AT4G32930, AT1G28710, AT1G73570, HAT3, NUDT24, AT4G33550, AT1G78410, AT2G35750, IGMT2, AT1G01840, SYP61, PBG1, NUDT20, AT4G37290, AT1G53070, AT1G14990, ARF11, RAP2.7,
AT1G20490, OS9, AT1G07520, ACP2, AT4G32120, HOT5, ABCB21, ECT11, AT1G33090, AT3G52950, AT5G66420, AT5G05090, CT-BMY, AT5G03390, AT3G07640, ACP3, AGL12, AT1G53035, AT2G44310, GA2, AT2G42990, AT5G57330, AT1G28280, AT1G71070, AT2G32030,
CO, CWINV5, AT5G37030, PBL1, HXK1, AT4G25280, AT1G78995, AT4G05620, AT1G72430, AT5G62080, SHM2, TDR1, AT1G65900, MES10, GPX3, ABCI8, AT4G33490, AT2G16760, ROC3, AT1G12730, AT2G39850, AT3G42950, AT1G70400, AT5G66930, AT3G27640,
PHS1, AT2G36410, ATTPPA, AT4G29680, AT5G57345, AT4G01390, AT1G44085, AT5G11000, AT1G36380, AT2G47200, PGM3, AT1G51160, PAA1, ETFBETA, RGTA1, TPR5, PYL4, AT1G33100, AT1G30630, KNAT6, RbcX1, AFP2, MLP28, AT5G07960, AT5G48960,
AT5G55290, HAOX2, AT4G17010, AT1G30700, TMT1, SIAR1, HSD6, AT1G71780, AT3G28710, AGP16, CPA, RGF9, ADT6, AT3G22970, AT2G27750, IGPD, AT1G52390, AT3G15010, TPS10, AHP4, AT3G15410, NYC1, CYP81F2, ROP2, AT3G28715,
AT4G30650, MEE47, AT3G57700, AT1G80400, HAOX1, HIR2, OEP16-1, AOC4, AT1G24440, AT3G13410, AT1G15370, RAT5
